enabled by CPX-769 Scer
GO-CAM causal activity model. Organism: Saccharomyces cerevisiae S288C.
Gene products: CPX-769

Other statements:
- CPX-769 (located in nucleus) [physical interaction: PMID 11551505]